Reg2 (MGI:MGI:97896)
GO-CAM causal activity model. Organism: Mus musculus.

Annotated activities:
- Reg2 acts causally upstream of or within suckling behavior [mutant phenotype: PMID 18678917]
- Reg2 acts causally upstream of or within myelination (occurs in hypoglossal nerve) [mutant phenotype: PMID 18678917]